# Uncharacterized ABC transporter ATP-binding protein ybiT (ybiT, b0820, UniProt P0A9U3)

Organism: Escherichia coli K-12 MG1655
Location: Cytoplasmic
General function: Involved in nucleotide binding
Specific function: Specific function unknown

## Gene Ontology
Function: adenyl nucleotide binding; adenyl ribonucleotide binding; ATP binding; ATPase activity; binding; catalytic activity; hydrolase activity; hydrolase activity, acting on acid anhydrides; hydrolase activity, acting on acid anhydrides, in phosphorus-containing anhydrides; nucleoside binding; nucleoside-triphosphatase activity; nucleotide binding; purine nucleoside binding; pyrophosphatase activity

## References
PMID 9278503, PMID 16738553, PMID 8905232